Reaction: N2-Acetyl-L-ornithine:L-glutamate N-acetyltransferase
KEGG reaction R02282

Equation:
N-Acetylornithine + L-Glutamate <=> L-Ornithine + N-Acetyl-L-glutamate

Compounds:
- L-Glutamate (C00025, C5H9NO4)
- L-Ornithine (C00077, C5H12N2O2)
- N-Acetylornithine (C00437, C7H14N2O3)
- N-Acetyl-L-glutamate (C00624, C7H11NO5)

Substrate-product pairs:
- L-Glutamate / N-Acetyl-L-glutamate (RC00064)
- L-Ornithine / N-Acetylornithine (RC00064)

Pathways:
- Arginine biosynthesis (map00220)
- Metabolic pathways (map01100)
- 2-Oxocarboxylic acid metabolism (map01210)
- Biosynthesis of amino acids (map01230)

Modules:
- Ornithine biosynthesis, glutamate => ornithine (M00028)

Enzymes:
- glutamate N-acetyltransferase (EC 2.3.1.35)

Orthologs:
- glutamate N-acetyltransferase / amino-acid N-acetyltransferase (argJ, K00620): budding yeast ARG7; Arabidopsis AT2G37500

Cross-references:
- RHEA: 15352
